Cefotiam
Rattus norvegicus, Comparative Toxicogenomics Database, MeSH D015310

Effects on cell and tissue processes:
- Catechin inhibits the reaction [Cefotiam results in increased membrane lipid catabolic process], in Kidney Cortex (PMID 17581687)
- Cefotiam results in increased membrane lipid catabolic process, in Kidney Cortex (PMID 17581687)
- Vitamin E inhibits the reaction [Cefotiam results in increased membrane lipid catabolic process], in Kidney Cortex (PMID 17581687)
